Category: Channels;RYR_ITPR;Voltage_gated_ion_channels
Organism: Homo sapiens
Source: Almen2009, classes

Members (6):
ITPR1, ITPR2, ITPR3, RYR1, RYR2, RYR3